MNXR185321: glycosylceramidase

Reaction: D-aldohexoses (MNXM1101096) + Ceramide (MNXM1105911) = a glycosyl-N-acylsphingosine (MNXM740902) + H2O (WATER)
Not balanced or not checked.
Compounds:
- D-aldohexoses (MNXM1101096; seedM:cpd36837)
- Ceramide (MNXM1105911; seedM:cpd00167), C19H36NO3*, charge 0, SMILES [*]C(=O)N[C@@H](CO)[C@H](O)/C=C/CCCCCCCCCCCCC
- a glycosyl-N-acylsphingosine (MNXM740902; metacycM:GLYCOSYL-N-ACYLSPHINGOSINE), C29H54NO8*, charge 0, SMILES [*]C(=O)NC(CO[C@@H]1O[C@H](CO)C(O)[C@H](O)[C@H]1O)C(O)/C=C/CCCCCCCCCCCCCCCCC
- H2O (WATER; mnx:WATER), H2O, charge 0, SMILES [H]O[H]
EC numbers: 3.2.1.62 (glycosylceramidase)

The same reaction in each source database:
- ModelSEED rxn43709: H2O + Glycosyl-N-acylsphingosine = Ceramide + D-aldohexoses
